Reaction: ADP-alpha-D-glucose + (R)-glycerate = H(+) + (2R)-2-O-(alpha-D-glucopyranosyl)-glycerate + ADP
Mass and charge balanced.
Compounds:
- ADP-alpha-D-glucose (MNXM1105977; chebi:57498), C16H23N5O15P2, charge -2, SMILES NC1=NC=NC2=C1N=CN2[C@@H]1O[C@H](COP(=O)([O-])OP(=O)([O-])O[C@H]2O[C@H](CO)[C@@H](O)[C@H](O)[C@H]2O)[C@@H](O)[C@H]1O
- (R)-glycerate (MNXM1136254; chebi:16659), C3H5O4, charge -1, SMILES O=C([O-])[C@H](O)CO
- H(+) (MNXM1; mnx:PROTON), H, charge 1, SMILES [H+]
- (2R)-2-O-(alpha-D-glucopyranosyl)-glycerate (MNXM2070; chebi:62510), C9H15O9, charge -1, SMILES O=C([O-])[C@@H](CO)O[C@H]1O[C@H](CO)[C@@H](O)[C@H](O)[C@H]1O
- ADP (MNXM40333; chebi:456216), C10H12N5O10P2, charge -3, SMILES NC1=NC=NC2=C1N=CN2[C@@H]1O[C@H](COP(=O)([O-])OP(=O)([O-])[O-])[C@@H](O)[C@H]1O

The same reaction in each source database:
- KEGG: ADP-glucose + D-Glycerate <=> 2-O-(alpha-D-Glucopyranosyl)-D-glycerate + ADP
- MetaCyc: ADP-alpha-D-glucose + D-glycerate => 2-O-(alpha-D-glucopyranosyl)-D-glycerate + ADP + H+
- Rhea: ADP-alpha-D-glucose + (R)-glycerate = (2R)-2-O-(alpha-D-glucopyranosyl)-glycerate + ADP + H(+)
- ModelSEED: Glycerate + ADPglucose = ADP + 2-O-(alpha-D-Glucopyranosyl)-D-glycerate

Names: ADP-glucose:D-glycerate 2-alpha-D-glucosyltransferase; Ggs (gene name); R09665; glucosylglycerate synthase
EC numbers: 2.4.1.268 (glucosylglycerate synthase)
Source identifiers: KEGG R09665, MetaCyc RXN-12028, Rhea 30923, ModelSEED rxn16508
MetaNetX MNXR113079
